Operon: proC
Species: Escherichia coli K-12 MG1655
Database: RegulonDB 14.5
Location: 404835-405644, reverse strand
Promoter sequences: the transcription start is the capital letter

Genes in order:
1. proC (b0386): pyrroline-5-carboxylate reductase

Transcription units:
- proC, from promoter proCp, start -42 from proC, sequence ggtaatcctctattgtgtcgcgcttttgccttccggcatagttctgtttatgcttctgccAgcgattatcaaaacaatgaa; ends at a mapped terminator. Weak evidence.
